Pathway figure: Gene-to-gene network of Col-0 vs
Paper: Investigation of the effects of P1 on HC-pro-mediated gene silencing suppression through genetics and omics approaches. Sin-Fen Hu, et al. Bot Stud. 2020 Dec;61:22. PMC7399735, Fig. 6
Possible Homo sapiens genes, matched automatically to the figure's text: AGO1, NPR3, AGO2, DCD, ARF3, SOD1, SOD2

Caption: The gene-to-gene network of Col-0 vs. P1/HCTu plants. The gene profiles of twofold DEGs between Col-0 and P1/HCTu plants were used to generate the Pearson correlation network. The different circle sizes indicate the numbers of correlated genes. A positive correlation (> 0.95) between the two genes is indicated by a red line, whereas a green line indicates a negative correlation (< −0.9). The red circles indicate the genes involved in calcium signaling and are grouped with a red background. The blue circles indicate the genes involved in the defense response and are grouped with a blue background. The green circles indicate the genes involved in the PTGS pathway and are grouped with a green background. The yellow circles indicate the genes that are the miRNA targets and are grouped with a yellow background. The gray circles indicate the genes involved in the JA, ABA, and ethylene biosynthesis pathways and are grouped with a gray background
